# SCNN1D
Organism: Homo sapiens
Identifier: P51172
Protein name: Epithelial sodium channel subunit delta

Regulation collected from pathway and interaction resources:
1. Signalling regulators without a cited paper, each activates SCNN1D: SGK1 [Wang]
2. Binding partners, no direction known: COMMD1 [HINT, Lit-BM-17, SPIKE; PMID 14645214, 21741370]

Intercellular roles and location: cell surface, extracellular, intracellular, ion channel, plasma membrane, plasma membrane transmembrane, receptor, transmembrane, transporter